RHEA:59960: N-acetyl-D-methionine = N-acetyl-L-methionine

Participants:
- N-acetyl-D-methionine [N-acetyl-D-methionine(1−)]: CHEBI:85220; formula C7H12NO3S, charge -1; SMILES CSCC[C@@H](NC(C)=O)C(=O)[O-]
- N-acetyl-L-methionine [N-acetyl-L-methionine(1−)]: CHEBI:71670; formula C7H12NO3S, charge -1; SMILES CSCC[C@H](NC(C)=O)C(=O)[O-]
Reaction SMILES (left to right): CSCC[C@@H](NC(C)=O)C(=O)[O-]>>CSCC[C@H](NC(C)=O)C(=O)[O-]
Status: approved, chemically balanced.

Enzymes curated in Swiss-Prot (4 proteins, 4 organisms):
- Amycolatopsis sp: Aaar, N-succinylamino acid racemase (Q44244; experimental; PMID:10194342, PMID:14705949, PMID:23130969, PMID:7766084)
- Deinococcus radiodurans (strain ATCC 13939 / DSM 20539 / JCM 16871 / CCUG 27074 / LMG 4051 / NBRC 15346 / NCIMB 9279 / VKM B-1422 / R1): DR_0044, N-succinylamino acid racemase (Q9RYA6; experimental; PMID:15313614, PMID:16650857)
- Geobacillus kaustophilus: menC, o-succinylbenzoate synthase (B1A612; experimental; PMID:25875730)
- Geobacillus stearothermophilus (Bacillus stearothermophilus): menC, o-succinylbenzoate synthase (A0A0P0ZBS7; experimental; PMID:25875730)

Literature: PMID:15313614, PMID:16650857
